# Sodium santoninate (JAN)
KEGG drug D09804

Properties
Formula: C15H19O4. Na
Exact mass: 286.1181
Mol weight: 286.30

Efficacy
Anthelmintic

Cross-references
CAS: 6106-18-9
PubChem: 124490544
LigandBox: D09804
